Thienamycin
KEGG compound C06664

## Properties
  Formula: C11H16N2O4S
  Exact mass: 272.0831
  Mol weight: 272.32

## Reactions
  2,3-Dihydrothienamycin + 2-Oxoglutarate + Oxygen <=> Thienamycin + Succinate + CO2 + H2O (R10740, EC 1.14.20.-)
  8-Dehydroxythienamycin <=> Thienamycin (R10744)
  Acetyl-CoA + Thienamycin <=> CoA + N-Acetylthienamycin (R10745, EC 2.3.1.-)
  8-Dehydroxythienamycin + 2-Oxoglutarate + Oxygen <=> Thienamycin + Succinate + CO2 (R13553, EC 1.14.20.-)

## Pathways
  Carbapenem biosynthesis (map00332)
  Biosynthesis of secondary metabolites (map01110)

## Classification
  Compounds with biological roles > Antibiotics > beta-Lactams > Carbapenems

## Cross-references
  CAS: 59995-64-1
  PubChem: 8889
  KNApSAcK: C00018212
  NIKKAJI: J20.130H
